MNXR169048: reaction in the MetaNetX namespace

Reaction: a dodecanoate ester + H2O = dodecanoate + an aliphatic alcohol
Not balanced or not checked.

The same reaction in each source database:
- Rhea 47364: a dodecanoate ester + H2O = an aliphatic alcohol + dodecanoate + H(+)
